Organism: Homo sapiens
Source: ICELLNET, subfamily

Members (8):
CD226, CD96, NECTIN1, NECTIN2, NECTIN3, PVR, PVRIG, TIGIT

Category: Nectin